galactarate hydro-lyase (3-deoxy-D-threo-hex-2-ulosarate-forming)
KEGG reaction R11077

Equation:
D-Galactarate <=> (2S,3R)-2,3-Dihydroxy-5-oxohexanedioate + H2O

Compounds:
* H2O (C00001, H2O)
* D-Galactarate (C00879, C6H10O8)
* (2S,3R)-2,3-Dihydroxy-5-oxohexanedioate (C21091, C6H8O7)

Substrate-product pairs:
* D-Galactarate / (2S,3R)-2,3-Dihydroxy-5-oxohexanedioate (RC00543)

Enzymes:
* galactarate dehydratase (D-threo-forming) (EC 4.2.1.158)

Cross-references:
* RHEA: 45811
